A biochemical reaction

## Equation
N-Acetylneuraminate + 2 Ferrocytochrome b5 + Oxygen + 2 H+ <=> N-Glycoloyl-neuraminate + 2 Ferricytochrome b5 + H2O

## Compounds
H2O (C00001, H2O)
Oxygen (C00007, O2)
H+ (C00080, H)
N-Acetylneuraminate (C00270, C11H19NO9)
Ferricytochrome b5 (C00996)
Ferrocytochrome b5 (C00999)
N-Glycoloyl-neuraminate (C03410, C11H19NO10)

## Substrate-product pairs
N-Acetylneuraminate / N-Glycoloyl-neuraminate (RC00157)

## Pathways
Biosynthesis of various nucleotide sugars (map00541)

This reaction is N-acetylneuraminate,ferrocytochrome-b5:oxygen oxidoreductase (N-acetyl-hydroxylating).
KEGG reaction R01803

## Enzymes
CMP-N-acetylneuraminate monooxygenase (EC 1.14.18.2)

## Orthologs
CMP-N-acetylneuraminate monooxygenase (CMAH, K08080)
